MNXR117814: reaction in the MetaNetX namespace

Reaction: S-adenosyl-L-homocysteine + 2-methyl-6-(all-trans-nonaprenyl)benzene-1,4-diol + H(+) = S-adenosyl-L-methionine + 2-(all-trans-nonaprenyl)benzene-1,4-diol
Mass and charge balanced.
EC numbers: 2.1.1

The same reaction in each source database:
- MetaCyc RXN-12944: S-adenosyl-L-methionine + 2-(all-trans-nonaprenyl)benzene-1,4-diol => 2-methyl-6-all-trans-nonaprenyl-1,4-benzoquinol + S-adenosyl-L-homocysteine + H+
- ModelSEED rxn43747: S-Adenosyl-L-methionine + 2-(all-trans-nonaprenyl)benzene-1,4-diol = S-Adenosyl-homocysteine + H+ + 2-Methyl-6-solanyl-1,4-benzoquinol
